beta D-Galactose (cpd00709) in ModelSEED biochemistry

formula C6H12O6, charge 0, mass 180.0; SMILES OC[C@H]1O[C@@H](O)[C@H](O)[C@@H](O)[C@H]1O; InChIKey WQZGKKKJIJFFOK-FPRJBGLDSA-N

Synonyms: BETA-D-GALACTOSE; D-galactose; Gal-beta; WURCS=2.0/1,1,0/[a2112h-1b_1-5]/1/; beta-D-Gal; beta-D-Galactose; beta-D-galactopyranose; beta-D-galactose

KEGG C00962; MetaCyc GALACTOSE; ChEBI 27667; BiGG gal_bD

Formed in:
- H2O + LacCer <=> beta D-Galactose + Glucocerebroside (rxn02409, EC 3.2.1.23)
- H2O + Cerebroside <=> Ceramide + beta D-Galactose (rxn02582, EC 3.2.1.46)
- H2O => beta D-Galactose (rxn07043, EC 3.2.1.145, 3.2.1.23)
- beta D-Galactose [inside] <=> beta D-Galactose [outside] (rxn08574)
- H2O + beta-Lactose <=> beta-D-Glucose + beta D-Galactose (rxn15136, EC 3.2.1.108)
- H2O + Melitose <=> Sucrose + beta D-Galactose (rxn15140, EC 3.2.1.22)
- H2O + Galactosylglycerol <=> Glycerol + beta D-Galactose (rxn15142, EC 3.2.1.22)
- H2O + Galactinol <=> L-Inositol + beta D-Galactose (rxn15152, EC 3.2.1.22)
- H2O + Melibiitol <=> Sorbitol + beta D-Galactose (rxn15379, EC 3.2.1.22)
- H2O + Trihexosylceramide <=> beta D-Galactose + LacCer (rxn15415, EC 3.2.1.22)
- H2O + Stachyose <=> Melitose + beta D-Galactose (rxn15417, EC 3.2.1.22)
- H2O + Digalactosylceramide <=> beta D-Galactose + Cerebroside (rxn15444, EC 3.2.1.22)
- H2O + 2,3-Di-O-acyl-1-O-(6-O-alpha-D-galactosyl-beta-D-galactosyl)-D- glycerol <=> beta D-Galactose + MGDG (rxn15468, EC 3.2.1.22)
- H2O + GM1 <=> beta D-Galactose + GM2 (rxn15483, EC 3.2.1.23)
- H2O + CPD-19631 <=> beta D-Galactose + GA2 (rxn15513, EC 3.2.1.23)
- H2O + LACT => beta D-Galactose + alpha-D-Glucose (rxn15582, EC 3.2.1.108, 3.2.1.23)
- H2O + LACT => beta-D-Glucose + beta D-Galactose (rxn15588, EC 3.2.1.108, 3.2.1.23)
- H2O + Beta-Galactofuranosides <=> beta D-Galactose + RH (rxn17926, EC 3.2.1.146)
- H2O + Galactosylated-Galactose-Acceptors <=> beta D-Galactose + Non-Galactosylated-Galactose-Acceptors (rxn17950, EC 3.2.1.23)
- H2O + D-GALACTOSYL-D-GALACTOSYL-D-GLUCOSYL-N-A <=> beta D-Galactose + Lactosyl-Ceramides (rxn17965, EC 3.2.1.47)
- H2O [inside] + ATP [inside] + beta D-Galactose [outside] => ADP [inside] + Phosphate [inside] + H+ [inside] + beta D-Galactose [inside] (rxn18456, EC 3.6.3.17)
- H2O + A-GALACTOSYLCERAMIDE <=> beta D-Galactose + Ceramides (rxn19750, EC 3.2.1.46)
- H2O + XXLG xyloglucan oligosaccharide <=> beta D-Galactose + XXXG xyloglucan oligosaccharide (rxn22867, EC 3.2.1.23)
- H2O + XLXG xyloglucan oligosaccharide <=> beta D-Galactose + XXXG xyloglucan oligosaccharide (rxn22868, EC 3.2.1.23)
- 2 H2O + XLLG xyloglucan oligosaccharide => 2 beta D-Galactose + XXXG xyloglucan oligosaccharide (rxn22869, EC 3.2.1.23)
- H2O + 3,6-anhydro-alpha-L-galactopyranosyl-(1->3)-D-galactose <=> beta D-Galactose + 3,6-anhydro-alpha-L-galactopyranose (rxn22894, EC 3.2.1.159)
- H2O + 5-O-(Indol-3-ylacetyl-myo-inositol) D-galactoside <=> beta D-Galactose + Indole-3-acetyl-myo-inositol (rxn23839)
- H+ [outside] + beta D-Galactose [outside] <=> H+ [inside] + beta D-Galactose [inside] (rxn29080)
- H2O + Manninotriose <=> beta D-Galactose + Melibiose (rxn32051, EC 3.2.1.22)
- H2O + Melibiose => beta-D-Glucose + beta D-Galactose (rxn33339, EC 3.2.1.22)
- H2O + beta-Lactose <=> beta D-Galactose + alpha-D-Glucose (rxn35560, EC 3.2.1.108)
- (nothing) => beta D-Galactose (rxn41230, EC 5.1.3.3)
- Xyloglucan <=> D-Glucose + beta D-Galactose + L-Fucose + alpha-D-Xylose (rxn43704)
- H2O + 3-O-b-D-galactopyranosyl-D-arabinose <=> beta D-Galactose + D-ARABINOSE (rxn44030)
- H2O + Lactulose => D-Fructose + beta D-Galactose (rxn44900)
- H2O + LACT => D-Glucose + beta D-Galactose (rxn46145, EC 3.2.1.108)
- H2O + beta-D-galactosyl-(1<->1')-N-hexadecanoylsphingosine <=> beta D-Galactose + sphing-4-enine-16-ceramide (rxn56768)
- H2O + beta-D-galactosyl-(1<->1')-N-hexadecanoylsphinganine <=> beta D-Galactose + C16 dihydroceramide (rxn56769)
- H2O + tomatidine galactoside <=> beta D-Galactose + Tomatidine (rxn60060)
Consumed in:
- NADP + beta D-Galactose <=> NADPH + H+ + 3-Keto-beta-D-galactose (rxn02233, EC 1.1.1.-)
- NADPH + beta D-Galactose => NADP + 3 H+ + 3-Keto-beta-D-galactose (rxn06315, EC 1.1.1.-)
- beta D-Galactose <=> Galactose (rxn08582, EC 5.1.3.3)
- ATP + beta D-Galactose <=> ADP + H+ + D-Galactose 1-phosphate (rxn15120, EC 2.7.1.6)
- NADH + H+ + beta D-Galactose <=> NAD + Dulcose (rxn15122, EC 1.1.1.21)
- NAD + beta D-Galactose <=> NADH + H+ + D-Galactono-1,4-lactone (rxn15124, EC 1.1.1.48)
- NADPH + H+ + beta D-Galactose <=> NADP + Dulcose (rxn15126, EC 1.1.1.21)
- NADP + beta D-Galactose <=> NADPH + H+ + D-Galactono-1,5-lactone (rxn15128, EC 1.1.1.120)
- NADP + beta D-Galactose <=> NADPH + H+ + D-Galactono-1,4-lactone (rxn15130, EC 1.1.1.120)
- H2O + O2 + beta D-Galactose => H2O2 + H+ + D-Galactonate (rxn15132, EC 1.1.3.9)
- O2 + beta D-Galactose => H2O2 + D-galacto-Hexodialdose (rxn15134, EC 1.1.3.9)
- NADP + beta D-Galactose <=> NADPH + H+ + D-Galactonolactone (rxn15654, EC 1.1.1.120)
- NAD + beta D-Galactose <=> NADH + H+ + D-Galactono-1,5-lactone (rxn15742, EC 1.1.1.121)
- beta D-Galactose <=> alpha-D-Galactose (rxn19128, EC 5.1.3.3)
- beta D-Galactose + PD03028 <=> MONOMER-52 (rxn28128)
- beta D-Galactose + PD00261 <=> MONOMER-53 (rxn28129)
- NAD + beta D-Galactose <=> NADH + H+ + 3-Keto-beta-D-galactose (rxn28788)
- ATP + beta D-Galactose <=> ADP + H+ + D-Hexose 6-phosphate (rxn38883, EC 2.7.1.1)
- H+ [inside] + beta D-Galactose [outside] + PTSH-PHOSPHORYLATED [inside] <=> Protein-Histidines [inside] + 6-phospho-beta-D-galactose [inside] (rxn45469)